Glycolysis in Blumeria hordei (Barley powdery mildew) (Blumeria graminis f. sp. hordei)

Class: Carbohydrate degradation

Sub-pathway: pyruvate from D-glyceraldehyde 3-phosphate
Step 1 of 5: Glyceraldehyde-3-phosphate dehydrogenase, gene GPD, UniProt Q00640, EC 1.2.1.12
  D-glyceraldehyde 3-phosphate + phosphate + NAD(+) = (2R)-3-phospho-glyceroyl phosphate + NADH + H(+) [RHEA:10300]
  Location: Cytoplasm
